Complex: ERC2-RIMS1-UNC13B complex
Species: Rattus norvegicus
Database: CORUM
Functions: synaptic transmission
Cell line: brain
Purification: coimmunoprecipitation
Reference: PMID 12163476

Subunits (3):
- Unc13b (unc-13 homolog B): Protein unc-13 homolog B 
- Rims1 (regulating synaptic membrane exocytosis 1): Regulating synaptic membrane exocytosis protein 1
- Erc2 (ELKS/RAB6-interacting/CAST family member 2): ERC protein 2
